# 2-hydroxy-5-methyl-cis,cis-muconate 2-oxo-5-methyl-cis-muconate isomerase
KEGG reaction R05389

Equation
2-Hydroxy-5-methyl-cis,cis-muconate <=> 2-Oxo-5-methyl-cis-muconate

Compounds
2-Hydroxy-5-methyl-cis,cis-muconate (C07478, C7H8O5)
2-Oxo-5-methyl-cis-muconate (C07479, C7H8O5)

Substrate-product pairs
2-Hydroxy-5-methyl-cis,cis-muconate / 2-Oxo-5-methyl-cis-muconate (RC01355)

Pathways
Xylene degradation (map00622)
Metabolic pathways (map01100)
Microbial metabolism in diverse environments (map01120)
Degradation of aromatic compounds (map01220)

Modules
Catechol meta-cleavage, catechol => acetyl-CoA / 4-methylcatechol => propanoyl-CoA (M00569)

Enzymes
2-hydroxymuconate tautomerase (EC 5.3.2.6)

Orthologs
4-oxalocrotonate tautomerase (praC, xylH, K01821): E. coli pptA

Comment
xylH
Ref.: 1. Jounal of bacteriology Vol.177 No5 1196-1201
